Organism: Salmonella typhi

Sub-pathway: L-tryptophan from chorismate
Step 3 of 5: Tryptophan biosynthesis protein TrpCF, gene trpC (STY1326), UniProt Q8Z7D9, EC 4.1.1.48, 5.3.1.24
  N-(5-phospho-beta-D-ribosyl)anthranilate = 1-(2-carboxyphenylamino)-1-deoxy-D-ribulose 5-phosphate [RHEA:21540]
  1-(2-carboxyphenylamino)-1-deoxy-D-ribulose 5-phosphate + H(+) = (1S,2R)-1-C-(indol-3-yl)glycerol 3-phosphate + CO2 + H2O [RHEA:23476]
Step 4 of 5: Tryptophan biosynthesis protein TrpCF, gene trpC (STY1326), UniProt Q8Z7D9, EC 4.1.1.48, 5.3.1.24
  N-(5-phospho-beta-D-ribosyl)anthranilate = 1-(2-carboxyphenylamino)-1-deoxy-D-ribulose 5-phosphate [RHEA:21540]
  1-(2-carboxyphenylamino)-1-deoxy-D-ribulose 5-phosphate + H(+) = (1S,2R)-1-C-(indol-3-yl)glycerol 3-phosphate + CO2 + H2O [RHEA:23476]
Step 5 of 5: Tryptophan synthase alpha chain, gene trpA (STY1324), UniProt Q8Z7E0, EC 4.2.1.20
  (1S,2R)-1-C-(indol-3-yl)glycerol 3-phosphate + L-serine = D-glyceraldehyde 3-phosphate + L-tryptophan + H2O [RHEA:10532]
  Function: The alpha subunit is responsible for the aldol cleavage of indoleglycerol phosphate to indole and glyceraldehyde 3-phosphate.
  Evidence for the pathway: by sequence model
Step 5 of 5: Tryptophan synthase beta chain, gene trpB (STY1325), UniProt P0A2K2, EC 4.2.1.20
  (1S,2R)-1-C-(indol-3-yl)glycerol 3-phosphate + L-serine = D-glyceraldehyde 3-phosphate + L-tryptophan + H2O [RHEA:10532]
  Cofactors: pyridoxal 5'-phosphate
  Function: The beta subunit is responsible for the synthesis of L-tryptophan from indole and L-serine.

Pathway: L-tryptophan biosynthesis (amino-acid biosynthesis) in Salmonella typhi.
